Candidate Homo sapiens genes, from OCR of the figure and alias matching: DAB1, YWHAQ, MAPT, LRP8, GSK3B

Caption: β-Amyloid triggers changes in Reelin glycosylation impairing its ability to form active covalent homodimers. Accordingly, altered Reelin complexes display a reduced efficiency to bind the ApoER2 receptor, fail to induce efficient tyrosine phosphorylation of Dab1, and to transduce the signaling pathway that modulates tau phosphorylation by inhibition of GSK3β. Soluble Aβ can also contribute to the impaired ability of Reelin to activate its signaling cascade. An imbalance in 14-3-3 levels is also triggered by the inefficient Reelin signaling.
Paper: Beta-Amyloid Impairs Reelin Signaling. Inmaculada Cuchillo-Ibáñez, et al. PLoS One. 2013;8(8):e72297. PMC3741172, Figure 6
Pathway figure: Beta-Amyloid Impairs Reelin Signaling
